# C1a-C2a:*-*:O2a-O0; O2a-O0:C2y-*:C1a-C2a
KEGG reaction class RC02542 (atom-type changes at the reaction centre, the different atoms and the matched atoms)

## Substrate-product pairs
Formaldehyde / Thebaine
Formaldehyde / Oripavine

## Reactions
Oripavine + 2-Oxoglutarate + Oxygen <=> Morphinone + Formaldehyde + Succinate + CO2 (R03698)
Thebaine + 2-Oxoglutarate + Oxygen <=> Neopinone + Formaldehyde + Succinate + CO2 (R05126)

## Orthologs
thebaine 6-O-demethylase [EC:1.14.11.31] (K14976)
